MNXR155120: Phosphatidate cytidyly transferase(C16:0,C18:0)

Reaction: CDP diacylglycerol(plasmodium,C16:0,C18:0) + diphosphate = Phosphatidic acid(plasmodium,C16:0,C18:0) + CTP
Not balanced or not checked.
Compounds:
- CDP diacylglycerol(plasmodium,C16:0,C18:0) (MNXM1092673; biggM:cdpdag_pf_16_0_18_0)
- diphosphate (MNXM11; chebi:33019), HO7P2, charge -3, SMILES [H]OP(=O)([O-])OP(=O)([O-])[O-]
- Phosphatidic acid(plasmodium,C16:0,C18:0) (MNXM1093596; biggM:pa_pf_16_0_18_0)
- CTP (MNXM1103718; chebi:37563), C9H12N3O14P3, charge -4, SMILES NC1=NC(=O)N([C@@H]2O[C@H](COP(=O)([O-])OP(=O)([O-])OP(=O)([O-])[O-])[C@@H](O)[C@H]2O)C=C1

The same reaction in each source database:
- BiGG CDS_16_0_18_3 (Phosphatidate cytidyly transferase(C16:0,C18:0)): Diphosphate + CDP diacylglycerol(plasmodium,C16:0,C18:0) = CTP C9H12N3O14P3 + H+ + Phosphatidic acid(plasmodium,C16:0,C18:0)
